Organisms with evidence: Arabidopsis thaliana, Arabidopsis lyrata, Arabidopsis thaliana
Source: PlantCyc 17.0

Reactions in order:
1. 5-(methylsulfanyl)-2-oxopentanoate + acetyl-CoA + H2O => H+ + 2-[(3'-methylsulfanyl)propyl]malate + coenzyme A (EC 2.3.3.17)
   enzyme: methylthioalkylmalate synthase [Arabidopsis thaliana], encoded by MAM3 (AT5G23020); located in chloroplast; evidence: PMID 17369439, 12432038. Note: 2-isopropylmalate synthase is the first committed enzyme in leucine biosynthesis. It is the branch point of leucine biosynthesis and the other two branched chain amino acid biosynthesis. The enzyme is feedback inhibited by the end product leucine. The Arabidopsis genome contains four highly homologous genes coding for 2-isopropylmalate synthase. Two of them, IMS2 (AT5G23020) and IMS3 (AT5G23010) have been shown to functionally complement an E. coli mutant strain of 2-isopropylmalate synthase. IMS1 (AT1G74040), IMS2 and IMS3 have overlapping yet distinct expression patterns. IMS1 is expressed at low levels in roots, leaves, stems and flowers. IMS2 is expressed at high levels in roots, leaves and stems, but low levels in flowers. IMS3 is also expressed at high levels in roots, leaves and stems but is absent in flowers. The enzymes have not been purified or biochemically characterized.
   enzyme: methylthioalkylmalate synthase [Arabidopsis thaliana], gene not recorded; located in chloroplast; evidence: PMID 14740211, 11706188
2. 2-[(3'-methylsulfanyl)propyl]malate => 2-[(2'-methylsulfanyl)propyl]maleate + H2O
   no enzyme is linked to this step in the database
3. 2-[(2'-methylsulfanyl)propyl]maleate + H2O => 3-[(3'-methylsulfanyl)propyl]malate
   no enzyme is linked to this step in the database
4. 3-[(3'-methylsulfanyl)propyl]malate + NAD+ <=> 3-carboxy-6-(methylsulfanyl)-2-oxohexanoate + NADH + H+
   no enzyme is linked to this step in the database
5. 3-carboxy-6-(methylsulfanyl)-2-oxohexanoate + H+ => 6-(methylsulfanyl)-2-oxohexanoate + CO2 (spontaneous)
6. 6-(methylsulfanyl)-2-oxohexanoate + acetyl-CoA + H2O => H+ + 2-[(4'-methylsulfanyl)butyl]malate + coenzyme A (EC 2.3.3.17)
   enzyme: methylthioalkylmalate synthase [Arabidopsis thaliana], encoded by MAM3 (AT5G23020); located in chloroplast; evidence: PMID 17369439, 12432038. Note: 2-isopropylmalate synthase is the first committed enzyme in leucine biosynthesis. It is the branch point of leucine biosynthesis and the other two branched chain amino acid biosynthesis. The enzyme is feedback inhibited by the end product leucine. The Arabidopsis genome contains four highly homologous genes coding for 2-isopropylmalate synthase. Two of them, IMS2 (AT5G23020) and IMS3 (AT5G23010) have been shown to functionally complement an E. coli mutant strain of 2-isopropylmalate synthase. IMS1 (AT1G74040), IMS2 and IMS3 have overlapping yet distinct expression patterns. IMS1 is expressed at low levels in roots, leaves, stems and flowers. IMS2 is expressed at high levels in roots, leaves and stems, but low levels in flowers. IMS3 is also expressed at high levels in roots, leaves and stems but is absent in flowers. The enzymes have not been purified or biochemically characterized.
7. 2-[(4'-methylsulfanyl)butyl]malate <=> 2-[(2'-methylsulfanyl)butyl]maleate + H2O
   no enzyme is linked to this step in the database
8. 2-[(2'-methylsulfanyl)butyl]maleate + H2O <=> 3-[(4'-methylsulfanyl)butyl]malate
   no enzyme is linked to this step in the database
9. 3-[(4'-methylsulfanyl)butyl]malate + NAD+ <=> 3-carboxy-7-(methylsulfanyl)-2-oxoheptanoate + NADH + H+
   no enzyme is linked to this step in the database
10. 3-carboxy-7-(methylsulfanyl)-2-oxoheptanoate + H+ => 7-(methylsulfanyl)-2-oxoheptanoate + CO2 (spontaneous)
11. 7-(methylsulfanyl)-2-oxoheptanoate + acetyl-CoA + H2O => H+ + 2-[(5'-methylsulfanyl)pentyl]malate + coenzyme A (EC 2.3.3.17)
   enzyme: methylthioalkylmalate synthase [Arabidopsis thaliana], encoded by MAM3 (AT5G23020); located in chloroplast; evidence: PMID 17369439, 12432038. Note: 2-isopropylmalate synthase is the first committed enzyme in leucine biosynthesis. It is the branch point of leucine biosynthesis and the other two branched chain amino acid biosynthesis. The enzyme is feedback inhibited by the end product leucine. The Arabidopsis genome contains four highly homologous genes coding for 2-isopropylmalate synthase. Two of them, IMS2 (AT5G23020) and IMS3 (AT5G23010) have been shown to functionally complement an E. coli mutant strain of 2-isopropylmalate synthase. IMS1 (AT1G74040), IMS2 and IMS3 have overlapping yet distinct expression patterns. IMS1 is expressed at low levels in roots, leaves, stems and flowers. IMS2 is expressed at high levels in roots, leaves and stems, but low levels in flowers. IMS3 is also expressed at high levels in roots, leaves and stems but is absent in flowers. The enzymes have not been purified or biochemically characterized.
   follows step 1
12. 2-[(5'-methylsulfanyl)pentyl]malate <=> 2-[(2'-methylsulfanyl)pentyl]maleate + H2O
   no enzyme is linked to this step in the database
13. 2-[(2'-methylsulfanyl)pentyl]maleate + H2O <=> 3-[(5'-methylsulfanyl)pentyl]malate
   no enzyme is linked to this step in the database
14. 3-[(5'-methylsulfanyl)pentyl]malate + NAD+ <=> 3-carboxy-8-(methylsulfanyl)-2-oxooctanoate + NADH + H+
   no enzyme is linked to this step in the database
15. 3-carboxy-8-(methylsulfanyl)-2-oxooctanoate + H+ => 8-(methylsulfanyl)-2-oxooctanoate + CO2 (spontaneous)
16. 8-(methylsulfanyl)-2-oxooctanoate + acetyl-CoA + H2O => H+ + 2-[(6'-methylsulfanyl)hexyl]malate + coenzyme A (EC 2.3.3.17)
   enzyme: methylthioalkylmalate synthase [Arabidopsis thaliana], encoded by MAM3 (AT5G23020); located in chloroplast; evidence: PMID 17369439, 12432038. Note: 2-isopropylmalate synthase is the first committed enzyme in leucine biosynthesis. It is the branch point of leucine biosynthesis and the other two branched chain amino acid biosynthesis. The enzyme is feedback inhibited by the end product leucine. The Arabidopsis genome contains four highly homologous genes coding for 2-isopropylmalate synthase. Two of them, IMS2 (AT5G23020) and IMS3 (AT5G23010) have been shown to functionally complement an E. coli mutant strain of 2-isopropylmalate synthase. IMS1 (AT1G74040), IMS2 and IMS3 have overlapping yet distinct expression patterns. IMS1 is expressed at low levels in roots, leaves, stems and flowers. IMS2 is expressed at high levels in roots, leaves and stems, but low levels in flowers. IMS3 is also expressed at high levels in roots, leaves and stems but is absent in flowers. The enzymes have not been purified or biochemically characterized.
17. 2-[(6'-methylsulfanyl)hexyl]malate <=> 2-[(2'-methylsulfanyl)hexyl]maleate + H2O
   no enzyme is linked to this step in the database
18. 2-[(2'-methylsulfanyl)hexyl]maleate + H2O <=> 3-[(6'-methylsulfanyl)hexyl]malate
   no enzyme is linked to this step in the database
19. 3-[(6'-methylsulfanyl)hexyl]malate + NAD+ <=> 3-carboxy-9-(methylsulfanyl)-2-oxononanoate + NADH + H+
   no enzyme is linked to this step in the database
20. 3-carboxy-9-(methylsulfanyl)-2-oxononanoate + H+ => 9-(methylsulfanyl)-2-oxononanoate + CO2 (spontaneous)
21. 9-(methylsulfanyl)-2-oxononanoate + acetyl-CoA + H2O => H+ + 2-[(7'-methylsulfanyl)heptyl]malate + coenzyme A (EC 2.3.3.17)
   enzyme: methylthioalkylmalate synthase [Arabidopsis thaliana], encoded by MAM3 (AT5G23020); located in chloroplast; evidence: PMID 17369439, 12432038. Note: 2-isopropylmalate synthase is the first committed enzyme in leucine biosynthesis. It is the branch point of leucine biosynthesis and the other two branched chain amino acid biosynthesis. The enzyme is feedback inhibited by the end product leucine. The Arabidopsis genome contains four highly homologous genes coding for 2-isopropylmalate synthase. Two of them, IMS2 (AT5G23020) and IMS3 (AT5G23010) have been shown to functionally complement an E. coli mutant strain of 2-isopropylmalate synthase. IMS1 (AT1G74040), IMS2 and IMS3 have overlapping yet distinct expression patterns. IMS1 is expressed at low levels in roots, leaves, stems and flowers. IMS2 is expressed at high levels in roots, leaves and stems, but low levels in flowers. IMS3 is also expressed at high levels in roots, leaves and stems but is absent in flowers. The enzymes have not been purified or biochemically characterized.
22. 2-[(7'-methylsulfanyl)heptyl]malate <=> 2-[(2'-methylsulfanyl)heptyl]maleate + H2O
   no enzyme is linked to this step in the database
23. 2-[(2'-methylsulfanyl)heptyl]maleate + H2O <=> 3-[(7'-methylsulfanyl)heptyl]malate
   no enzyme is linked to this step in the database
24. 3-[(7'-methylsulfanyl)heptyl]malate + NAD+ <=> 3-carboxy-10-(methylsulfanyl)-2-oxodecanoate + NADH + H+
   no enzyme is linked to this step in the database
25. 3-carboxy-10-(methylsulfanyl)-2-oxodecanoate + H+ => 10-(methylsulfanyl)-2-oxodecanoate + CO2 (spontaneous)
26. 10-(methylsulfanyl)-2-oxodecanoate + a proteinogenic amino acid <=> L-hexahomomethionine + a 2-oxo carboxylate (EC 2.6.1)
   no enzyme is linked to this step in the database
27. 9-(methylsulfanyl)-2-oxononanoate + a proteinogenic amino acid <=> L-pentahomomethionine + a 2-oxo carboxylate (EC 2.6.1)
   no enzyme is linked to this step in the database
   follows step 20
28. 8-(methylsulfanyl)-2-oxooctanoate + a proteinogenic amino acid <=> L-tetrahomomethionine + a 2-oxo carboxylate (EC 2.6.1)
   no enzyme is linked to this step in the database
   follows step 15
29. 7-(methylsulfanyl)-2-oxoheptanoate + a proteinogenic amino acid <=> L-trihomomethionine + a 2-oxo carboxylate (EC 2.6.1)
   no enzyme is linked to this step in the database
   follows step 10
30. 6-(methylsulfanyl)-2-oxohexanoate + a proteinogenic amino acid <=> L-dihomomethionine + a 2-oxo carboxylate (EC 2.6.1)
   enzyme: 2-oxo-6-methylthiohexanoate aminotransferase [Arabidopsis thaliana], encoded by Atbcat-3 (AT3G49680); located in chloroplast; evidence: PMID 18162591, 12068099. Note: Atbcat-2 (AT1G10070), Atbcat-3 (AT3G49680) and Atbcat-5 (AT5G65780) each encodes a chloroplast branched-chain amino acid aminotransferase. They can complement the yeast leu/iso-leu/val auxotrophy mutant. The location of the enzymes in chloroplast suggested their roles in branched-chain amino acid biosynthesis.
   follows step 5

Genes (2): MAM3, Atbcat-3

Pathway name: aliphatic glucosinolate biosynthesis, side chain elongation cycle

Identifier: PWYQT-4450
Pathway class: Glucosinolate Biosynthesis
Expected taxonomic range: Brassicales
References: PMID 12049923, 16669764, 11198818, 15860428, 11402209, 11706188, 14740211, 17369439, 16702431

Summary:
General Background The biosynthesis of aliphatic glucosinolates is divided into three major stages, first the chain elongation of amino acids such as methionine (this pathway) and phenylalanine, followed by the core biosynthesis of the glucosinolates (compare glucosinolate biosynthesis from homomethionine) and finally secondary modifications of the glucosinolates [PMID 12049923] [PMID 16669764]. The structural diversity of glucosinolates results from different precursor amino acids, varying length of the side chain and different patterns of secondary oxidation and esterification. Over 120 different glucosinolates have been described so far in plants [PMID 11198818]. Glucosinolates belong to one of the largest group of secondary metabolites found in the model plant Arabidopsis thaliana [PMID 15860428], where 39 glucosinolates have been identified in 34 different ecotypes indicating the plasticity of glucosinolate biosynthesis. A significant part of that diversity of aliphatic glucosinolates in Arabidopsis is based on varying side chain length [PMID 11402209]. About This Pathway The reaction sequence that is characteristic for the side chain elongation of methionine comprises three steps. Those reactions form a cycle which is repeatedly run through for the production of the C3 to C8 glucosinolates (the number of C refers to the number of methylene groups in the side chain) found in Arabidopsis [PMID 17369439]. The first step is the condensation of acetyl-CoA with the deaminated 2-oxo-derivative of methionine, followed by the isomerization of the generated 2-malate derivative to form a 3-malate derivative which finally undergoes oxidative decarboxylation yielding a 2-oxo acid that is elongated by one more methylene group and can either reenter the cycle or proceed to the core biosynthetic steps [PMID 16669764]. This side chain elongation cycle very much resembles the reaction sequence being found in leucine biosynthesis. Therefore it was not surprising that enzymes of leucine biosynthesis also function in methionine chain elongation leading to glucosinolate biosynthesis, and vise versa [PMID 18162591, 19597944, 19674406].
